One subsystem of iECS88_1305, a genome-scale metabolic model of Escherichia coli S88: 119 reactions and 80 genes.

1. Silver transport out via proton antiport
   Silver [cytosol] + H+ [extracellular space] => Silver [extracellular space] + H+ [cytosol]
   Genes: cusC and cusF and cusB and cusA
   MetaNetX MNXR95620

2. Aerobactin reductase
   2 Aerobactin + Flavin adenine dinucleotide reduced => 2 Aerobactin minus Fe3 + Flavin adenine dinucleotide oxidized + 2 Fe2+ + 2 H+  (cytosol)
   MetaNetX MNXR95924

3. Aerobactin secretion (to periplasm)
   Aerobactin minus Fe3 [cytosol] + H+ [periplasm] => Aerobactin minus Fe3 [periplasm] + H+ [cytosol]
   MetaNetX MNXR95931

4. Iron (Fe+2) transport out via proton antiport (periplasm)
   Fe2+ [cytosol] + H+ [periplasm] => Fe2+ [periplasm] + H+ [cytosol]
   Genes: fieF
   Rhea 29441, 29439; MetaNetX MNXR99506

5. Iron (II) transport via ABC system (periplasm)
   ATP [cytosol] + Fe2+ [periplasm] + H2O [cytosol] => ADP [cytosol] + Fe2+ [cytosol] + H+ [cytosol] + Phosphate [cytosol]
   Genes: feoB
   MetaNetX MNXR99504

6. Iron (II) transport in via proton symport (periplasm)
   Fe2+ [periplasm] + H+ [periplasm] => Fe2+ [cytosol] + H+ [cytosol]
   Genes: mntH
   Rhea 29579, 29582; MetaNetX MNXR99501

7. Iron (+2) transport in via permease (no H+)
   Fe2+ [periplasm] => Fe2+ [cytosol]
   Genes: ygiE
   Rhea 28488, 28487; MetaNetX MNXR99505

8. Ferroxidase, EC 1.16.3.1
   4 Fe2+ + 4 H+ + O2 => 4 Iron (Fe3+) + 2 H2O  (periplasm)
   Genes: cueO
   Rhea 11437, 11149; KEGG R00078; MetaNetX MNXR99561

9. Iron (III) transport via ABC system (periplasm to cytoplasm), EC 3.6.3.30
   ATP [cytosol] + Iron (Fe3+) [periplasm] + H2O [cytosol] => ADP [cytosol] + Iron (Fe3+) [cytosol] + H+ [cytosol] + Phosphate [cytosol]
   Rhea 12335, 12332; MetaNetX MNXR99525

10. Aerobactin reductase
   2 Aerobactin + Reduced FMN => 2 Aerobactin minus Fe3 + 2 Fe2+ + FMN + 2 H+  (cytosol)
   MetaNetX MNXR95925

11. Aerobactin reductase
   2 Aerobactin + Reduced riboflavin => 2 Aerobactin minus Fe3 + 2 Fe2+ + 2 H+ + Riboflavin  (cytosol)
   MetaNetX MNXR95926

12. Aerobactin Fe-loading reaction (spontaneous)
   Aerobactin minus Fe3 + Iron (Fe3+) => Aerobactin  (extracellular space)
   Genes: none (spontaneous)
   MetaNetX MNXR95928

13. Calcium (Ca+2) transport out via proton antiport (periplasm)
   Calcium [cytosol] + H+ [periplasm] => Calcium [periplasm] + H+ [cytosol]
   Genes: chaA
   MetaNetX MNXR96437

14. Calcium / sodium antiporter (1:1)
   Calcium [cytosol] + Sodium [periplasm] <=> Calcium [periplasm] + Sodium [cytosol]
   Genes: yrbG
   Rhea 29258, 29256; MetaNetX MNXR96460

15. Chloride transport out via proton antiport (2:1) (periplasm)
   2 Chloride [periplasm] + H+ [cytosol] => 2 Chloride [cytosol] + H+ [periplasm]
   Genes: clcA or clcB
   Rhea 29569, 29567; MetaNetX MNXR96796

16. Coprogen(Fe(III)) reductase
   2 Coprogen + Flavin adenine dinucleotide reduced => 2 Coprogen unloaded (no Fe(III)) + Flavin adenine dinucleotide oxidized + 2 Fe2+ + 2 H+  (cytosol)
   MetaNetX MNXR96868

17. Coprogen unloaded secretion
   Coprogen unloaded (no Fe(III)) [cytosol] + H+ [periplasm] => Coprogen unloaded (no Fe(III)) [periplasm] + H+ [cytosol]
   MetaNetX MNXR96872

18. Coprogen unloaded secretion (extracellular)
   Coprogen unloaded (no Fe(III)) [periplasm] + H+ [periplasm] => Coprogen unloaded (no Fe(III)) [extracellular space] + H+ [cytosol]
   MetaNetX MNXR96871

19. Coprogen Fe-loading reaction (spontaneaous)
   Coprogen unloaded (no Fe(III)) + Iron (Fe3+) => Coprogen  (extracellular space)
   Genes: none (spontaneous)
   MetaNetX MNXR96874

20. Coprogen(Fe(III)) reductase
   2 Coprogen + Reduced FMN => 2 Coprogen unloaded (no Fe(III)) + 2 Fe2+ + FMN + 2 H+  (cytosol)
   MetaNetX MNXR96869

21. Coprogen(Fe(III)) reductase
   2 Coprogen + Reduced riboflavin => 2 Coprogen unloaded (no Fe(III)) + 2 Fe2+ + 2 H+ + Riboflavin  (cytosol)
   MetaNetX MNXR96870

22. Copper (Cu +1) ABC transporter (periplasm), EC 3.6.3.54
   ATP [cytosol] + Cu+ [cytosol] + H2O [cytosol] => ADP [cytosol] + Cu+ [periplasm] + H+ [cytosol] + Phosphate [cytosol]
   Genes: copA
   Rhea 25795, 25794; MetaNetX MNXR96949

23. Cuprous Oxidase (Cu+1), EC 1.16.3
   4 Cu+ + 4 H+ + O2 => 4 Copper + 2 H2O  (periplasm)
   Genes: cueO
   Rhea 30086, 30085; MetaNetX MNXR96948

24. Copper transport in via permease (no H+)
   Copper [periplasm] => Copper [cytosol]
   Genes: ygiE
   Rhea 28705, 28706; MetaNetX MNXR96951

25. Copper (Cu+2) ABC transporter (periplasm), EC 3.6.3.4
   ATP [cytosol] + Copper [cytosol] + H2O [cytosol] => ADP [cytosol] + Copper [periplasm] + H+ [cytosol] + Phosphate [cytosol]
   Genes: zntA
   Rhea 10376, 10377; MetaNetX MNXR96950

26. Cyanide sulfurtransferase (periplasmic), EC 2.8.1.1
   Hydrogen cyanide + Thiosulfate => H+ + Sulfite + Thiocyanate  (periplasm)
   Genes: pspE
   Rhea 16883, 16884; KEGG R01931; MetaNetX MNXR138187

27. FMNH2-dependent monooxygenase (ethanesulfonate)
   Ethanesulfonate + Reduced FMN + O2 => Acetaldehyde + FMN + H2O + H+ + Sulfite  (cytosol)
   Genes: ssuD
   Rhea 29730, 29727; MetaNetX MNXR99489

28. FMNH2-dependent monooxygenase (butanesulfonate), EC 1.14.14.5
   Butanesulfonate + Reduced FMN + O2 => Butanal + FMN + H2O + H+ + Sulfite  (cytosol)
   Genes: ssuD
   MetaNetX MNXR99491

29. FMNH2-dependent monooxygenase (sulfoacetate)
   Reduced FMN + O2 + Sulfoacetate => FMN + Glyoxylate + H2O + H+ + Sulfite  (cytosol)
   Genes: ssuD
   Rhea 29312, 29311; MetaNetX MNXR99495

30. Iron transport from ferric-dicitrate via ABC system (periplasm)
   ATP [cytosol] + Fe(III)dicitrate [periplasm] + H2O [cytosol] => ADP [cytosol] + 2 Citrate [cytosol] + Iron (Fe3+) [cytosol] + H+ [cytosol] + Phosphate [cytosol]
   Genes: fecB and fecC and fecD and fecE
   MetaNetX MNXR99508

31. Ferric 2,3-dihydroxybenzoylserine transport via ABC system (periplasm)
   ATP [cytosol] + Ferric 2,3-dihydroxybenzoylserine [periplasm] + H2O [cytosol] => ADP [cytosol] + Ferric 2,3-dihydroxybenzoylserine [cytosol] + H+ [cytosol] + Phosphate [cytosol]
   Genes: fepB and fepC and fepD and fepG
   MetaNetX MNXR99511

32. Release of Fe(III) from ferric 2,3-dihydroxybenzoylserine
   Ferric 2,3-dihydroxybenzoylserine => 2,3-dihydroxybenzoylserine + Iron (Fe3+)  (cytosol)
   MetaNetX MNXR99510

33. Ferric-dicitrate transport via ABC system (periplasm)
   ATP [cytosol] + Fe(III)hydroxamate [periplasm] + H2O [cytosol] => ADP [cytosol] + Fe(III)hydroxamate [cytosol] + H+ [cytosol] + Phosphate [cytosol]
   Genes: fhuB and fhuC and fhuD
   MetaNetX MNXR99519

34. Fe(III)hydroxamate reductase
   Flavin adenine dinucleotide reduced + 2 Fe(III)hydroxamate => Flavin adenine dinucleotide oxidized + 2 Fe2+ + 2 Fe(III)hydoxamate, unloaded + 2 H+  (cytosol)
   MetaNetX MNXR99514

35. Fe(III)hydroxamate unloaded secretion
   Fe(III)hydoxamate, unloaded [cytosol] + H+ [periplasm] => Fe(III)hydoxamate, unloaded [periplasm] + H+ [cytosol]
   MetaNetX MNXR99517

36. Fe(III)hydroxamate unloaded secretion (extracellular)
   Fe(III)hydoxamate, unloaded [periplasm] + H+ [periplasm] => Fe(III)hydoxamate, unloaded [extracellular space] + H+ [cytosol]
   MetaNetX MNXR99518

37. Fe(III) hydroxamate Fe-loading reaction (spontaneaous)
   Iron (Fe3+) + Fe(III)hydoxamate, unloaded => Fe(III)hydroxamate  (extracellular space)
   Genes: none (spontaneous)
   MetaNetX MNXR99520

38. Fe(III)hydroxamate reductase
   2 Fe(III)hydroxamate + Reduced FMN => 2 Fe2+ + 2 Fe(III)hydoxamate, unloaded + FMN + 2 H+  (cytosol)
   MetaNetX MNXR99515

39. Fe(III)hydroxamate reductase
   2 Fe(III)hydroxamate + Reduced riboflavin => 2 Fe2+ + 2 Fe(III)hydoxamate, unloaded + 2 H+ + Riboflavin  (cytosol)
   MetaNetX MNXR99516

40. FMNH2-dependent monooxygenase, EC 1.14.14.5
   Reduced FMN + Isethionic acid + O2 => FMN + Glycolaldehyde + H2O + H+ + Sulfite  (cytosol)
   Genes: ssuD
   Rhea 29718, 29715; MetaNetX MNXR99485

41. FMNH2-dependent monooxygenase (methanesulfonate), EC 1.14.14.34, 1.14.14.5
   Reduced FMN + Methanesulfonate + O2 => Formaldehyde + FMN + H2O + H+ + Sulfite  (cytosol)
   Genes: ssuD
   Rhea 29307, 29309; KEGG R10206; MetaNetX MNXR99487

42. Ferrichrome transport via ABC system (periplasm), EC 3.6.3.34
   ATP [cytosol] + Ferrichrome [periplasm] + H2O [cytosol] => ADP [cytosol] + Ferrichrome [cytosol] + H+ [cytosol] + Phosphate [cytosol]
   Genes: fhuB and fhuC and fhuD
   MetaNetX MNXR99535

43. Ferrichrome reductase
   Flavin adenine dinucleotide reduced + 2 Ferrichrome => Flavin adenine dinucleotide oxidized + 2 Fe2+ + 2 Ferrichrome minus Fe(III) + 2 H+  (cytosol)
   MetaNetX MNXR99530

44. Ferrichrome (minus Fe) secretion (to periplasm)
   Ferrichrome minus Fe(III) [cytosol] + H+ [periplasm] => Ferrichrome minus Fe(III) [periplasm] + H+ [cytosol]
   MetaNetX MNXR99534

45. Ferrichrome (minus Fe) secretion (to extracellular)
   Ferrichrome minus Fe(III) [periplasm] + H+ [periplasm] => Ferrichrome minus Fe(III) [extracellular space] + H+ [cytosol]
   MetaNetX MNXR99533

46. Ferrichrome Fe(III)-loading reaction (spontaneous)
   Iron (Fe3+) + Ferrichrome minus Fe(III) => Ferrichrome  (extracellular space)
   Genes: none (spontaneous)
   MetaNetX MNXR99536

47. Ferrichrome reductase
   2 Ferrichrome + Reduced FMN => 2 Fe2+ + 2 Ferrichrome minus Fe(III) + FMN + 2 H+  (cytosol)
   MetaNetX MNXR99531

48. Ferrichrome reductase
   2 Ferrichrome + Reduced riboflavin => 2 Fe2+ + 2 Ferrichrome minus Fe(III) + 2 H+ + Riboflavin  (cytosol)
   MetaNetX MNXR99532

49. Fe-enterobactin transport via ABC system (periplasm), EC 3.6.3.34
   ATP [cytosol] + Fe-enterobactin [periplasm] + H2O [cytosol] => ADP [cytosol] + Fe-enterobactin [cytosol] + H+ [cytosol] + Phosphate [cytosol]
   Genes: fepB and fepC and fepD and fepG
   MetaNetX MNXR99546

50. Enterochelin Esterase (Fe containing)
   Fe-enterobactin + 3 H2O => 3 2,3-dihydroxybenzoylserine + Iron (Fe3+) + 3 H+  (cytosol)
   Genes: fes
   Rhea 30114, 30111; MetaNetX MNXR97935

51. Fe-enterobactin reduction (Fe(III)-unloading)
   Flavin adenine dinucleotide reduced + 2 Fe-enterobactin => 2 Enterochelin + Flavin adenine dinucleotide oxidized + 2 Fe2+ + 2 H+  (cytosol)
   MetaNetX MNXR99543

52. Enterochelin Esterase, EC 3.1.1
   Enterochelin + 3 H2O => 3 2,3-dihydroxybenzoylserine + 3 H+  (cytosol)
   Genes: fes
   Rhea 28021, 28019; MetaNetX MNXR97934

53. Glycosyl transferase
   Enterochelin + UDPglucose => Enterobactin monoglycosylated + H+ + UDP  (cytosol)
   Genes: iroB
   MetaNetX MNXR142828

54. Glycosyl transferase
   Enterobactin monoglycosylated + UDPglucose => H+ + Salmochelin-S4 + UDP  (cytosol)
   Genes: iroB
   MetaNetX MNXR142829

55. Enterobactin hydrolase
   Enterochelin + H2O => 2-3-dihydroxybenzoylserine trimer  (cytosol)
   Genes: fes
   MetaNetX MNXR97938

56. Fe-enterobactin reduction (Fe(III)-unloading)
   2 Fe-enterobactin + Reduced FMN => 2 Enterochelin + 2 Fe2+ + FMN + 2 H+  (cytosol)
   MetaNetX MNXR99544

57. Fe-enterobactin reduction (Fe(III)-unloading)
   2 Fe-enterobactin + Reduced riboflavin => 2 Enterochelin + 2 Fe2+ + 2 H+ + Riboflavin  (cytosol)
   MetaNetX MNXR99545

58. Enterochelin transport (secretion periplasm)
   Enterochelin [periplasm] + H+ [periplasm] => Enterochelin [extracellular space] + H+ [cytosol]
   Genes: tolC
   MetaNetX MNXR99548

59. Enterobactin Fe(III) binding (spontaneous)
   Enterochelin + Iron (Fe3+) => Fe-enterobactin  (extracellular space)
   Genes: none (spontaneous)
   MetaNetX MNXR99547

60. Ferroxamine transport via ABC system (periplasm)
   ATP [cytosol] + Generic ferrioxamine-Fe-III [periplasm] + H2O [cytosol] => ADP [cytosol] + Generic ferrioxamine-Fe-III [cytosol] + H+ [cytosol] + Phosphate [cytosol]
   Genes: fhuB and fhuC and fhuD
   MetaNetX MNXR143100

61. Ferroxamine reductase
   Flavin adenine dinucleotide reduced + 2 Generic ferrioxamine-Fe-III => Flavin adenine dinucleotide oxidized + 2 Fe2+ + 2 Ferroxamine minus Fe(3) + 2 H+  (cytosol)
   Genes: fhuF
   MetaNetX MNXR143097

62. Ferroxamine (minus Fe3) secretion (to periplasm)
   Ferroxamine minus Fe(3) [cytosol] + H+ [periplasm] => Ferroxamine minus Fe(3) [periplasm] + H+ [cytosol]
   MetaNetX MNXR99555

63. Ferroxamine (minus Fe3) secretion (to extracellular)
   Ferroxamine minus Fe(3) [periplasm] + H+ [periplasm] => Ferroxamine minus Fe(3) [extracellular space] + H+ [cytosol]
   MetaNetX MNXR99554

64. Ferroxamine Fe3-loading reaction (spontaneous)
   Iron (Fe3+) + Ferroxamine minus Fe(3) => Generic ferrioxamine-Fe-III  (extracellular space)
   Genes: none (spontaneous)
   MetaNetX MNXR143101

65. Ferroxamine reductase
   2 Generic ferrioxamine-Fe-III + Reduced FMN => 2 Fe2+ + 2 Ferroxamine minus Fe(3) + FMN + 2 H+  (cytosol)
   Genes: fhuF
   MetaNetX MNXR143098

66. Ferroxamine reductase
   2 Generic ferrioxamine-Fe-III + Reduced riboflavin => 2 Fe2+ + 2 Ferroxamine minus Fe(3) + 2 H+ + Riboflavin  (cytosol)
   Genes: fhuF
   MetaNetX MNXR143099

67. Hydrogen sulfide oxidation
   Hydrogen sulfide + 2 O2 => 2 H+ + Sulfate  (cytosol)
   MetaNetX MNXR100493

68. Mercury (Hg+2) ABC transporter (periplasm)
   ATP [cytosol] + H2O [cytosol] + Mercury charged 2 [cytosol] => ADP [cytosol] + H+ [cytosol] + Mercury charged 2 [periplasm] + Phosphate [cytosol]
   Genes: zntA
   MetaNetX MNXR100623

69. Mercury (Hg+2) transport out via proton antiport (periplasm)
   H+ [periplasm] + Mercury charged 2 [cytosol] => H+ [cytosol] + Mercury charged 2 [periplasm]
   Genes: fieF
   MetaNetX MNXR100624

70. Magnesium (Mg+2) transport in/out via proton antiport (periplasm)
   2 H+ [cytosol] + Magnesium [periplasm] <=> 2 H+ [periplasm] + Magnesium [cytosol]
   MetaNetX MNXR101508

71. Magnesium (+2) transport in via diffusion
   Magnesium [periplasm] => Magnesium [cytosol]
   Genes: corA
   Rhea 29827, 29828; MetaNetX MNXR101507

72. Magnesium (Mg+2) ABC transporter (ubtake, periplasm), EC 3.6.3.2
   ATP [cytosol] + H2O [cytosol] + Magnesium [periplasm] => ADP [cytosol] + H+ [cytosol] + Magnesium [cytosol] + Phosphate [cytosol]
   Genes: mgtA
   Rhea 10261, 10262; MetaNetX MNXR101505

73. Molybdate transport via ABC system (periplasm), EC 3.6.3.29
   ATP [cytosol] + H2O [cytosol] + Molybdate [periplasm] => ADP [cytosol] + H+ [cytosol] + Molybdate [cytosol] + Phosphate [cytosol]
   Genes: (modA and modB and modC) or (cysA and cysU and cysW and sbp) or (cysA and cysP and cysU and cysW)
   Rhea 22020, 22023; MetaNetX MNXR101689

74. Nitrious oxide transport (diffusion)
   Nitrous oxide [periplasm] <=> Nitrous oxide [cytosol]
   Genes: none (spontaneous)
   MetaNetX MNXR101797

75. Ammonia reversible transport (periplasm)
   Ammonium [periplasm] <=> Ammonium [cytosol]
   Genes: amtB (can also be spontaneous)
   Rhea 28749, 28748; MetaNetX MNXR101950

76. Sodium proton antiporter (H:NA is 1.5) (periplasm)
   3 H+ [periplasm] + 2 Sodium [cytosol] => 3 H+ [cytosol] + 2 Sodium [periplasm]
   Genes: nhaB
   Rhea 29249, 29250; MetaNetX MNXR101914

77. Sodium proton antiporter (H:NA is 2) (periplasm)
   2 H+ [periplasm] + Sodium [cytosol] => 2 H+ [cytosol] + Sodium [periplasm]
   Genes: nhaA
   Rhea 29252, 29251; MetaNetX MNXR101915

78. Sodium transport out via proton antiport (cytoplasm to periplasm)
   H+ [periplasm] + Sodium [cytosol] => H+ [cytosol] + Sodium [periplasm]
   Genes: cmr or chaA
   Rhea 29422, 29420; MetaNetX MNXR101803

79. NO transport (diffusion)
   Nitric oxide [periplasm] <=> Nitric oxide [cytosol]
   Genes: none (spontaneous)
   MetaNetX MNXR101998

80. O2 transport via diffusion (periplasm)
   O2 [periplasm] <=> O2 [cytosol]
   Genes: none (spontaneous)
   MetaNetX MNXR102090

81. Phosphate reversible transport via symport (periplasm)
   H+ [periplasm] + Phosphate [periplasm] <=> H+ [cytosol] + Phosphate [cytosol]
   Genes: pitB
   Rhea 29939, 29941; MetaNetX MNXR102872

82. Phosphate transport via ABC system (uptake, periplasm), EC 3.6.3.27
   ATP [cytosol] + H2O [cytosol] + Phosphate [periplasm] => ADP [cytosol] + H+ [cytosol] + 2 Phosphate [cytosol]
   Genes: pstA and pstB and pstC and pstS
   Rhea 24441, 24442; MetaNetX MNXR102870

83. Selenate transport via proton symport (periplasm)
   2 H+ [periplasm] + Selenate [periplasm] => 2 H+ [cytosol] + Selenate [cytosol]
   Genes: cysA and cysP and cysU and cysW
   MetaNetX MNXR104328

84. Selenate reductase
   Menaquinol 8 + Selenate => H2O + Menaquinone 8 + Selenite  (cytosol)
   Genes: ynfE and ynfF and ynfG and ynfH
   Rhea 34939, 34940; MetaNetX MNXR104323

85. Selenate glutathione reductase
   4 Reduced glutathione + 2 H+ + Selenite => Selenodiglutathione + Oxidized glutathione + 3 H2O  (cytosol)
   Rhea 34906, 34903; KEGG R09367; MetaNetX MNXR104318

86. Selenate glutathione reductase II
   Selenodiglutathione + H+ + Nicotinamide adenine dinucleotide phosphate - reduced => Glutathiolselenolate + Reduced glutathione + Nicotinamide adenine dinucleotide phosphate  (cytosol)
   MetaNetX MNXR104319

87. Selenate glutathione reductase III
   Glutathiolselenolate + Nicotinamide adenine dinucleotide phosphate - reduced => Reduced glutathione + Nicotinamide adenine dinucleotide phosphate + Selenide  (cytosol)
   MetaNetX MNXR104320

88. Arsenate reductase, EC 1.20.4.1
   Arsenate + 2 Reduced glutathione => Arsenite + Oxidized glutathione + H2O  (cytosol)
   Genes: arsC and grxB
   MetaNetX MNXR96113

89. Sulfate transport via ABC system (periplasm), EC 3.6.3.25
   ATP [cytosol] + H2O [cytosol] + Sulfate [periplasm] => ADP [cytosol] + H+ [cytosol] + Phosphate [cytosol] + Sulfate [cytosol]
   Genes: (cysA and cysP and cysU and cysW) or (modA and modB and modC) or (cysA and cysU and cysW and sbp)
   Rhea 10192, 10193; MetaNetX MNXR104655

90. Selenite transport via proton symport (periplasm)
   H+ [periplasm] + Selenite [periplasm] => H+ [cytosol] + Selenite [cytosol]
   Genes: cysA and cysP and cysU and cysW
   MetaNetX MNXR104445

91. SO2 transport via diffusion (periplasm)
   Sulfur dioxide [periplasm] <=> Sulfur dioxide [cytosol]
   Genes: none (spontaneous)
   MetaNetX MNXR104456

92. Sulfate transport in via proton symport (periplasm to cytoplasm)
   H+ [periplasm] + Sulfate [periplasm] => H+ [cytosol] + Sulfate [cytosol]
   Genes: ychM
   Rhea 28575, 28574; MetaNetX MNXR104466

93. Tungstate transport via ABC system (periplasm), EC 3.6.3.55
   ATP [cytosol] + H2O [cytosol] + Tungstate [periplasm] => ADP [cytosol] + H+ [cytosol] + Phosphate [cytosol] + Tungstate [cytosol]
   Genes: modA and modB and modC
   Rhea 35030, 35028; MetaNetX MNXR104978

94. Thiosulfate transport via ABC system (periplasm), EC 3.6.3.25
   ATP [cytosol] + H2O [cytosol] + Thiosulfate [periplasm] => ADP [cytosol] + H+ [cytosol] + Phosphate [cytosol] + Thiosulfate [cytosol]
   Genes: (cysA and cysP and cysU and cysW) or (cysA and cysU and cysW and sbp)
   Rhea 29872, 29873; MetaNetX MNXR104964

95. Salmochelin S4 Fe III transport via ABC system periplasm
   ATP [cytosol] + H2O [cytosol] + Salmochelin-S4-Fe-III [periplasm] => ADP [cytosol] + H+ [cytosol] + Phosphate [cytosol] + Salmochelin-S4-Fe-III [cytosol]
   Genes: fepB and fepC and fepD and fepG
   MetaNetX MNXR104256

96. Salmochelin S4 Fe III binding spontaneous
   Iron (Fe3+) + Salmochelin-S4 => Salmochelin-S4-Fe-III  (extracellular space)
   Genes: none (spontaneous)
   MetaNetX MNXR104257

97. Salmochelin s2 Fe III sequestration
   Iron (Fe3+) + Salmochelin-S2 => Salmochelin-S2-Fe-III  (extracellular space)
   Genes: none (spontaneous)
   MetaNetX MNXR104248

98. Salmochelin s2 Fe III transport via ABC system periplasm
   ATP [cytosol] + H2O [cytosol] + Salmochelin-S2-Fe-III [periplasm] => ADP [cytosol] + H+ [cytosol] + Phosphate [cytosol] + Salmochelin-S2-Fe-III [cytosol]
   Genes: fepB and fepC and fepD and fepG
   MetaNetX MNXR104247

99. Cobalt (Co+2) ABC transporter (periplasm)
   ATP [cytosol] + Co2+ [cytosol] + H2O [cytosol] => ADP [cytosol] + Co2+ [periplasm] + H+ [cytosol] + Phosphate [cytosol]
   Genes: zntA
   Rhea 32782, 32779; MetaNetX MNXR96819

100. Cobalt transport in via permease (no H+)
   Co2+ [periplasm] => Co2+ [cytosol]
   Genes: ygiE or corA
   Rhea 28579, 28580; MetaNetX MNXR96821

101. Cobalt (Co+2) transport out via proton antiport (periplasm)
   Co2+ [cytosol] + H+ [periplasm] => Co2+ [periplasm] + H+ [cytosol]
   Genes: zitB or fieF
   MetaNetX MNXR96820

102. Cadmium (Cd+2) ABC transporter (periplasm), EC 3.6.3.46, 3.6.3.3
   ATP [cytosol] + Cadmium [cytosol] + H2O [cytosol] => ADP [cytosol] + Cadmium [periplasm] + H+ [cytosol] + Phosphate [cytosol]
   Genes: zntA
   Rhea 12134, 12135; MetaNetX MNXR96495

103. Cadmium (+2) transport in via permease (no H+)
   Cadmium [periplasm] => Cadmium [cytosol]
   Genes: ygiE
   Rhea 28709, 28708; MetaNetX MNXR96499

104. Cadmium (Cd+2) transport out via proton antiport (periplasm)
   Cadmium [cytosol] + H+ [periplasm] => Cadmium [periplasm] + H+ [cytosol]
   Genes: fieF or zitB
   Rhea 28740, 28741; MetaNetX MNXR96497

105. Potassium ABC transporter (periplasm), EC 3.6.3.10, 3.6.3.12
   ATP [cytosol] + H2O [cytosol] + Potassium [periplasm] => ADP [cytosol] + H+ [cytosol] + Potassium [cytosol] + Phosphate [cytosol]
   Genes: (kdpA and kdpB and kdpC) or (kdpA and kdpB and kdpC and kdpF)
   Rhea 16777, 16778; MetaNetX MNXR100657

106. Potassium transport out via proton antiport (periplasm)
   H+ [periplasm] + Potassium [cytosol] => H+ [cytosol] + Potassium [periplasm]
   Genes: chaA or cmr or kefB or kefC
   Rhea 29470, 29467; MetaNetX MNXR100939

107. Potassium transport in via proton symport (periplasm)
   H+ [periplasm] + Potassium [periplasm] => H+ [cytosol] + Potassium [cytosol]
   Genes: (sapD and trkA and trkH) or kch or trkD
   Rhea 28490, 28493; MetaNetX MNXR100951

108. Manganese (Mn+2) transport out via proton antiport (periplasm)
   H+ [periplasm] + Manganese [cytosol] => H+ [cytosol] + Manganese [periplasm]
   Genes: fieF or zitB
   MetaNetX MNXR101669

109. Manganese transport in via permease (no H+)
   Manganese [periplasm] => Manganese [cytosol]
   Genes: ygiE
   Rhea 28702, 28699; MetaNetX MNXR101670

110. Nickle (Ni+2) ABC transporter (periplasm), EC 3.6.3.24
   ATP [cytosol] + H2O [cytosol] + Nickel [cytosol] => ADP [cytosol] + H+ [cytosol] + Nickel [periplasm] + Phosphate [cytosol]
   Genes: zntA
   Rhea 15560, 15559; MetaNetX MNXR101955

111. Nickel (+2) transport in via permease (no H+)
   Nickel [periplasm] => Nickel [cytosol]
   Genes: corA
   Rhea 29833, 29831; MetaNetX MNXR101958

112. Nickle (Ni+2) transport out via proton antiport (periplasm)
   H+ [periplasm] + Nickel [cytosol] => H+ [cytosol] + Nickel [periplasm]
   Genes: fieF or zitB
   MetaNetX MNXR101956

113. Nickel transport via ABC system (uptake, periplasm), EC 3.6.3.24
   ATP [cytosol] + H2O [cytosol] + Nickel [periplasm] => ADP [cytosol] + H+ [cytosol] + Nickel [cytosol] + Phosphate [cytosol]
   Genes: (nikA and nikB and nikC and nikD and nikE) or mgtA
   Rhea 15557, 15558; MetaNetX MNXR101959

114. Nitrite transport in via proton symport, reversible (periplasm)
   H+ [periplasm] + Nitrite [periplasm] <=> H+ [cytosol] + Nitrite [cytosol]
   Genes: nirC or narK
   MetaNetX MNXR101984

115. Nitrate transport in via nitrite antiport (periplasm)
   Nitrite [cytosol] + Nitrate [periplasm] => Nitrite [periplasm] + Nitrate [cytosol]
   Genes: narK
   Rhea 28746, 28743; MetaNetX MNXR101995

116. Zinc (Zn+2) ABC transporter, efflux (periplasm), EC 3.6.3.5
   ATP [cytosol] + H2O [cytosol] + Zinc [cytosol] => ADP [cytosol] + H+ [cytosol] + Phosphate [cytosol] + Zinc [periplasm]
   Genes: zntA
   Rhea 20622, 20624; MetaNetX MNXR105277

117. Zinc transport in via permease (no H+)
   Zinc [periplasm] => Zinc [cytosol]
   Genes: ygiE
   Rhea 29353, 29351; MetaNetX MNXR105280

118. Zinc (Zn+2) transport out via proton antiport (periplasm)
   H+ [periplasm] + Zinc [cytosol] => H+ [cytosol] + Zinc [periplasm]
   Genes: fieF or zitB
   Rhea 28842, 28840; MetaNetX MNXR105278

119. Zinc (Zn+2) transport via ABC system (periplasm), EC 3.6.3.5
   ATP [cytosol] + H2O [cytosol] + Zinc [periplasm] => ADP [cytosol] + H+ [cytosol] + Phosphate [cytosol] + Zinc [cytosol]
   Genes: znuA and znuB and znuC
   Rhea 29796, 29798; MetaNetX MNXR105281

Subsystem: Inorganic Ion Transport and Metabolism